Genes involved in the WNT signaling pathway
Epigenetic Regulation of WNT Signaling Pathway Genes in Inflammatory Bowel Disease (IBD) Associated Neoplasia. Mashaal Dhir, et al. J Gastrointest Surg. ;12(10):1745-1753. PMC3976145, Figure 1

Overview of the genes involved in the WNT signaling pathway. When the pathway is turned on by binding of WNT, a cascade of events leads to translocation of β-catenin to the nucleus, which in turn upregulates the expression of many cancer-related genes.

Possible Homo sapiens genes, matched automatically to the figure's text: LRP6, LRP5, APC, TEF
